MNXR194568: reaction in the MetaNetX namespace

Reaction: butanoyl-CoA + tyramine = N-butanoyltyramine + H(+) + CoA
Mass and charge balanced.
Compounds:
- butanoyl-CoA (MNXM1104300; chebi:57371), C25H38N7O17P3S, charge -4, SMILES CCCC(=O)SCCNC(=O)CCNC(=O)[C@H](O)C(C)(C)COP(=O)([O-])OP(=O)([O-])OC[C@H]1O[C@@H](N2C=NC3=C2N=CN=C3N)[C@H](O)[C@@H]1OP(=O)([O-])[O-]
- tyramine (MNXM603; chebi:327995), C8H12NO, charge 1, SMILES [NH3+]CCC1=CC=C(O)C=C1
- N-butanoyltyramine (MNXM1128517; chebi:166900), C12H17NO2, charge 0, SMILES CCCC(=O)NCCC1=CC=C(O)C=C1
- H(+) (MNXM1; mnx:PROTON), H, charge 1, SMILES [H+]
- CoA (MNXM727276; chebi:57287), C21H32N7O16P3S, charge -4, SMILES CC(C)(COP(=O)([O-])OP(=O)([O-])OC[C@H]1O[C@@H](N2C=NC3=C2N=CN=C3N)[C@H](O)[C@@H]1OP(=O)([O-])[O-])[C@@H](O)C(=O)NCCC(=O)NCCS

The same reaction in each source database:
- Rhea 66156: tyramine + butanoyl-CoA = N-butanoyltyramine + CoA + H(+)
